MNXR100857: Indolepyruvate ferredoxin oxidoreductase (hydroxyphenylpyvurate)

Reaction: CO2 + Ferredoxin (reduced form 4:2) + 4 Hydroxyphenylacetyl CoA = Ferredoxin (oxidized form 4:2) + 3-(4-hydroxyphenyl)pyruvate + CoA
Not balanced or not checked.
Compounds:
- CO2 (MNXM13; chebi:16526), CO2, charge 0, SMILES O=C=O
- Ferredoxin (reduced form 4:2) (MNXM145542; biggM:fdxr_42)
- 4 Hydroxyphenylacetyl CoA (MNXM735079; biggM:hphaccoa)
- Ferredoxin (oxidized form 4:2) (MNXM145541; biggM:fdxo_42)
- 3-(4-hydroxyphenyl)pyruvate (MNXM153; chebi:36242), C9H7O4, charge -1, SMILES O=C([O-])C(=O)CC1=CC=C(O)C=C1
- CoA (MNXM727276; chebi:57287), C21H32N7O16P3S, charge -4, SMILES CC(C)(COP(=O)([O-])OP(=O)([O-])OC[C@H]1O[C@@H](N2C=NC3=C2N=CN=C3N)[C@H](O)[C@@H]1OP(=O)([O-])[O-])[C@@H](O)C(=O)NCCC(=O)NCCS

The same reaction in each source database:
- BiGG IOR3b (Indolepyruvate ferredoxin oxidoreductase (hydroxyphenylpyvurate)): CO2 CO2 + H+ + 4 Hydroxyphenylacetyl CoA C29H42N7O18P3S + Ferredoxin (reduced form 4:2) = 3-(4-Hydroxyphenyl)pyruvate + Coenzyme A + Ferredoxin (oxidized form 4:2)
